MNXR102904: Phospholipid: diacylglycerol acyltransferase (18:1(11Z))

Reaction: 1,2-Diacyl-sn-glycerol (1-hexadecanoyl,2-(11Z)-octadecenoyl, 16:0/18:1(11Z)) + 1-(11Z)-octadecenoyl,2-(11Z)-octadecenoyl-sn-glycerol 3-phosphate = Triacylglycerol (16:0/18:1(11Z)/18:1(11Z)) + 1-(11E-octadecenoyl)-sn-glycero-3-phosphate
Not balanced or not checked.
Compounds:
- 1,2-Diacyl-sn-glycerol (1-hexadecanoyl,2-(11Z)-octadecenoyl, 16:0/18:1(11Z)) (MNXM145578; biggM:12dgr16018111Z)
- 1-(11Z)-octadecenoyl,2-(11Z)-octadecenoyl-sn-glycerol 3-phosphate (MNXM145833; biggM:pa18111Z18111Z)
- Triacylglycerol (16:0/18:1(11Z)/18:1(11Z)) (MNXM728749; biggM:tag16018111Z18111Z)
- 1-(11E-octadecenoyl)-sn-glycero-3-phosphate (MNXM732145; slm:000020617), C21H39O7P, charge -2, SMILES CCCCCC/C=C/CCCCCCCCCC(=O)OC[C@@H](O)COP(=O)([O-])[O-]

The same reaction in each source database:
- BiGG PLDAGAT16018111Z18111Z2 (Phospholipid: diacylglycerol acyltransferase (18:1(11Z))): 1-octadec-11-enoyl-sn-glycerol 3-phosphate + Triacylglycerol (16:0/18:1(11Z)/18:1(11Z)) = 1,2-Diacyl-sn-glycerol (1-hexadecanoyl,2-(11Z)-octadecenoyl, 16:0/18:1(11Z)) + 1-(11Z)-octadecenoyl,2-(11Z)-octadecenoyl-sn-glycerol 3-phosphate
